Pathway: D-tagatose 6-phosphate degradation
Organism: Streptococcus agalactiae serotype Ia (strain ATCC 27591 / A909 / CDC SS700)

Class: Carbohydrate metabolism

Sub-pathway: D-glyceraldehyde 3-phosphate and glycerone phosphate from D-tagatose 6-phosphate
Step 1 of 2: Tagatose-6-phosphate kinase, gene lacC (SAK_1888), UniProt Q3JZ20, EC 2.7.1.144
  D-tagatofuranose 6-phosphate + ATP = D-tagatofuranose 1,6-bisphosphate + ADP + H(+) [RHEA:12420]
  Evidence for the pathway: by sequence model
